# Medicarpin + NADPH + H+ <=> (-)-Vestitol + NADP+
KEGG reaction R07739

## Equation
Medicarpin + NADPH + H+ <=> (-)-Vestitol + NADP+

## Compounds
NADPH (C00005, C21H30N7O17P3)
NADP+ (C00006, C21H29N7O17P3)
H+ (C00080, H)
Medicarpin (C10503, C16H14O4)
(-)-Vestitol (C16225, C16H16O4)

## Substrate-product pairs
NADPH / NADP+ (RC00001)
Medicarpin / (-)-Vestitol (RC02042)

## Pathways
Isoflavonoid biosynthesis (map00943)
Biosynthesis of secondary metabolites (map01110)

## Enzymes
(EC 1.23.1.-)

## Orthologs
pterocarpan reductase (PTR, K13266)

## Comment
pterocarpan reductase
possibly intermediate (quinone methide)
